MNXR205612: reaction in the MetaNetX namespace

Reaction: beta-carboline (MNXM43781) + 2 H2O (WATER) = L-tryptophan (MNXM741553)
Mass and charge balanced.
Compounds:
- beta-carboline (MNXM43781; chebi:109895), C11H8N2, charge 0, SMILES C1=CC2=C(C=C1)C1=C(C=NC=C1)N2
- H2O (WATER; mnx:WATER), H2O, charge 0, SMILES [H]O[H]
- L-tryptophan (MNXM741553; chebi:57912), C11H12N2O2, charge 0, SMILES [NH3+][C@@H](CC1=CNC2=C1C=CC=C2)C(=O)[O-]

The same reaction in each source database:
- VMH HMR_6709: 2 Water + beta-carboline => L-tryptophan
